tris(1,3-dichloro-2-propyl)phosphate
Larus argentatus, Comparative Toxicogenomics Database, MeSH C016805

Effects on cell and tissue processes:
- tris(1,3-dichloro-2-propyl)phosphate results in decreased cell population proliferation, in Embryonic Structures, Hepatocytes, Cells, Cultured (PMID 24273086)
